A human disease entry

[Genes]
RFC4 (replication factor C subunit 4)

[Pathways]
DNA replication (hsa03030)

[Networks]
DNA replication (nt06509)

This disease is Morimoto-Ryu-Malicdan neuromuscular syndrome.
KEGG disease H02840
Category: Nervous system disease

Morimoto-Ryu-Malicdan neuromuscular syndrome (MRMNS) is a novel multisystemic disorder characterized by incoordination and muscle weakness, hearing impairment, and decreased body weight. It has been reported that mutations in RFC4 cause this syndrome. RFC4 encodes a subunit of the replication factor C (RFC) complex required for DNA replication.

[Classification]
Human diseases in ICD-11 classification > 20 Developmental anomalies > Multiple developmental anomalies or syndromes > LD20  Syndromes with central nervous system anomalies as a major feature
Pathway-based classification of diseases > Replication and repair > nt06509  DNA replication

[Cross-references]
ICD-11: LD20.Y
OMIM: 621010

[References]
Morimoto M et al. Expanding the genetic and phenotypic landscape of replication factor C complex-related disorders: RFC4 deficiency is linked to a multisystemic disorder. Am J Hum Genet 111:1970-1993 (2024) doi:10.1016/j.ajhg.2024.07.008
